An enzyme

## Reaction
- anhydrotetracycline + NADPH + H+ + O2 = 12-dehydrotetracycline + NADP+ + H2O

## Reactions in KEGG
- Anhydrotetracycline + Oxygen + NADPH + H+ <=> 5a,11a-Dehydrotetracycline + NADP+ + H2O (R04060)
- Anhydrochlortetracycline + Oxygen + NADPH + H+ <=> 5a,11a-Dehydrochlortetracycline + NADP+ + H2O (R09193)

## Substrates
- anhydrotetracycline; NADPH; H+; O2

## Products
- 12-dehydrotetracycline; NADP+; H2O

## Pathways
- Tetracycline biosynthesis (map00253)
- Biosynthesis of type II polyketide products (map01057)
- Metabolic pathways (map01100)
- Biosynthesis of secondary metabolites (map01110)

This enzyme is anhydrotetracycline 6-monooxygenase.
EC 1.14.13.38
Class: Oxidoreductases > Acting on paired donors, with incorporation or reduction of molecular oxygen > With NADH or NADPH as one donor, and incorporation of one atom of oxygen into the other donor
Systematic name: anhydrotetracycline,NADPH:oxygen oxidoreductase (6-hydroxylating)
Also called: ATC oxygenase; anhydrotetracycline oxygenase; oxyS (gene name); anhydrotetracycline monooxygenase

## Comment
- The enzyme, characterized from the bacterium Streptomyces rimosus, participates in the biosynthesis of tetracycline antibiotics. It can also catalyse EC 1.14.13.234, 12-dehydrotetracycline 5-monooxygenase.

## Orthologs
- anhydrotetracycline 6-monooxygenase / 5a,11a-dehydrotetracycline 5-monooxygenase (oxyS, cts8, K14256)

## History
- EC 1.14.13.38 created 1990, modified 2016

## References
- Behal V et al. Anhydrotetracycline oxygenase activity and biosynthesis of tetracyclines in streptomyces aureofaciens. Biotechnol Lett 1:177-182 (1979)
- Binnie C et al. Cloning and heterologous expression in Streptomyces lividans of Streptomyces rimosus genes involved in oxytetracycline biosynthesis. J Bacteriol 171:887-95 (1989) PMID:2914874
- Vancurova I et al. Isolation of pure anhydrotetracycline oxygenase from Streptomyces aureofaciens. Biochem J 253:263-7 (1988) PMID:3138982
- Wang P et al. Uncovering the enzymes that catalyze the final steps in oxytetracycline biosynthesis. J Am Chem Soc 135:7138-41 (2013) PMID:23621493
